# pbpE-racX

Organism: Bacillus subtilis 168
Source: DBTBS 4.1

Genes
Genes Synonyms Direction Genome position Function COG ID
pbpE
- 3534118..3535473 COG1680V
racX
- 3533419..3534102 COG1794M

Operon evidence: mutational analysis
Reference: Popham DL & Setlow P (1993)

Promoters

Binding factor Regulation Location Absolute position Binding seq.(cis-element) Experimental evidence
AbrB Negative -84:-60 3535546..3535570 ATGTGATGGGTTAAAAAGGATCTCT Strauch MA, et al. (1995): FT
AbrB Negative -52:-27 3535513..3535538 GGATTTTTCAAAATATTTGAAACGTT Strauch MA, et al. (1995): FT
SigW Promoter -40:+3 3535484..3535526 ATATTTGAAACGTTAGTAGGTTAGTAACGTACAGAGATATGGG Huang X, et al. (1999): S1 DB RG
Popham DL, et al. (1993): PE
Cao M, et al. (2002): AR

Terminator

Terminator sequence Absolute position Position from stop codon Free energy [kcal/mol] Downstream of
TCAGACAAGGACTGTCTTCAAACAGTCCTTGTTTTTTTATGTTCCT
     >>>>>>>>>>      <<<<<<<<<<
3533386..3533411
8..33
-17.0
racX
